# Heat-labile enterotoxin IIB complex
Organism: Escherichia coli
Complex Portal accession: CPX-2304
Also called: LT-IIB complex
Assembly: Heteroheptamer

Member of the AB class of bacterial toxins. Binds to the ganglioside receptors on epithelial host cells and forms a pore in the host cell membrane, leading to the endocytosis of the A subunit. The A1 chain then ADP-ribosylates the alpha-subunit of the host heterotrimeric G-protein Gs, inducing constitutive activation of the cell’s adenylate cyclase and dramatically increasing the intracellular concentration of the host cAMP (CHEBI:17489) cellular signaling molecule. This originally evolved as a strategy to capture energy from host biological systems but leads to degradation of the host intestinal epithelium, resulting in severe diarrhoea in humans, pigs and bovine species.

Properties: The pentameric complex of E2BB monomers (11.6 kDa) forms a ring structure with a pore having a length of 30A and an average diameter of 13A. The A subunit sits on top of the ring-like B pentamer. When fully active, the A subunit is proteolytically cleaved and reduced, resulting in an active A1 subunit and a smaller 45-residue A2 linker which is responsible for associating the E2BA subunit and the E2BB pentamer.

Gene Ontology: host cell membrane (GO:0033644); toxin activity (GO:0090729)

Components:
1. Heat-labile enterotoxin IIB, A chain, UniProt P43528, 2 copies
2. Heat-labile enterotoxin IIB, B chain, UniProt P43529, 5 copies

Disease: Escherichia coli Infections [EFO:1001318]: Infections with bacteria of the species Escherichia coli.
PDB structures: 1tii
Evidence: physical interaction evidence used in manual assertion (ECO:0000353); intact:EBI-16211146
References: PMID 8805549